Relations of Homo sapiens MRPL58 in Comparative Toxicogenomics Database, through Pathway Commons
This database curates links between chemicals and genes. Its gene-to-gene pairs are inferred by rule, often only because both genes are linked to the same chemical, so the cited papers may not show a direct effect.

MRPL58 has its state changed by AQP7 [PMID 11972053, 32406909]; AQP9 [PMID 11972053, 19341753, 32406909]; AS3MT [PMID 28537708, 32406909]; CTSL [PMID 23968587, 32406909]; GSTO1 [PMID 16930657, 32406909]; OGA; PNP [PMID 12928150, 19248796, 32406909]; SLCO1B1 [PMID 16479312, 32406909].
MRPL58 is affected by 2-methylcholine [PMID 21179406]; 4,4'-sulfonyldiphenol [PMID 34186270]; Bisphenol B [PMID 34186270]; Lactic Acid [PMID 30851411]; N(alpha)-methyl-L-tryptophan [PMID 31054353]; T-2 toxin [PMID 31863870]; acrolein [PMID 32699268]; acrylamide [PMID 32763439]; alpha-pinene [PMID 32699268]; arsenite(3-) [PMID 32406909]; bisphenol A [PMID 29275510, 33296240]; copper(II) sulfate [PMID 19549813]; cylindrospermopsin [PMID 24921660]; deguelin [PMID 33512557]; doxorubicin [PMID 29803840]; enzyme inhibitor [PMID 23301498]; formaldehyde [PMID 23649840]; hexamethylene diisocyanate [PMID 25445006]; hydrogen peroxide [PMID 21179406]; ivermectin [PMID 32959892]; ozone [PMID 32699268]; picoxystrobin [PMID 33512557]; temozolomide [PMID 31758290]; volatile organic compound [PMID 32699268].
MRPL58 is in a complex with G3BP1.